Organisms with evidence: Pseudomonas putida, Pseudomonas reinekei, Cupriavidus pinatubonensis JMP134, Hydrogenophaga intermedia, Pseudomonas sp. Y2, Escherichia coli str. K-12 substr. MG1655, Pseudomonas knackmussii
Source: MetaCyc
The source copy stores no step order; order and directions below are inferred from shared metabolites.

Reactions in order:
1. catechol + oxygen => 2 H+ + cis,cis-muconate (EC 1.13.11.1)
   enzyme: catechol 1,2-dioxygenase [Pseudomonas putida], encoded by catA (Q9AEQ0)
   enzyme: catechol-1,2-dioxygenase [Pseudomonas reinekei], encoded by catA (A0F0B5)
   enzyme: catechol 1,2-dioxygenase [Pseudomonas reinekei], encoded by salD (Q0VH42)
2. H+ + cis,cis-muconate => (+)-muconolactone (EC 5.5.1.1)
   enzyme: (+)-muconolactone cycloisomerase [Pseudomonas reinekei], encoded by salC (Q4KPK2)
   enzyme: 2,5-dihydro-5-oxofuran-2-acetate lyase (decyclizing), gene not recorded (protein chloromuconate cycloisomerase subunit)
   enzyme: muconate cycloisomerase [Pseudomonas reinekei], encoded by catB (A0F0B3), salC (Q4KPK2)
   enzyme: muconate cycloisomerase [Pseudomonas putida], encoded by catB (P08310); cofactors: Mn2+
3. (+)-muconolactone => (4,5-dihydro-5-oxofuran-2-yl)-acetate (EC 5.3.3.4)
   enzyme: muconolactone isomerase [Ralstonia eutropha], encoded by catC (Reut_A1690)
   enzyme: muconolactone isomerase [Pseudomonas putida], encoded by catC (P00948)
   enzyme: muconolactone isomerase [Pseudomonas reinekei], encoded by catC (A0F0B4)
4. oxygen + protocatechuate => 2 H+ + 3-carboxy-cis,cis-muconate (EC 1.13.11.3)
   enzyme: protocatechuate:oxygen 3,4-oxidoreductase [Pseudomonas putida], encoded by pcaH (P00437) + pcaG (P00436); cofactors: Fe3+; inhibited by chloride (competitive), acetate (competitive), fluoride (competitive), iodide (competitive)
   enzyme: protocatechuate 3,4-dioxygenase [Hydrogenophaga intermedia], encoded by pcaG2 (Q93PS1) + pcaH2 (Q93PS2)
5. H+ + 3-carboxy-cis,cis-muconate => (2-carboxy-2,5-dihydro-5-oxofuran-2-yl)-acetate (EC 5.5.1.2)
   enzyme: 3-carboxymuconate cycloisomerase [Pseudomonas putida], encoded by pcaB (P32427); inhibited by potassium chloride (competitive), Co2+, Ni2+, Cu2+
   enzyme: 3-carboxymuconate cycloisomerase [Hydrogenophaga intermedia], encoded by pcaB2 (Q2HNY9)
6. H+ + (2-carboxy-2,5-dihydro-5-oxofuran-2-yl)-acetate => CO2 + (4,5-dihydro-5-oxofuran-2-yl)-acetate (EC 4.1.1.44)
   enzyme: 4-carboxymuconolactone decarboxylase [Pseudomonas putida], encoded by pcaC (P00881)
7. H2O + (4,5-dihydro-5-oxofuran-2-yl)-acetate => H+ + 3-oxoadipate (EC 3.1.1.24)
   enzyme: β-ketoadipate enol-lactone hydrolase [Pseudomonas putida], encoded by pcaD (Q88N36)
   follows step 3
8. succinyl-CoA + 3-oxoadipate <=> succinate + 3-oxoadipyl-CoA (EC 2.8.3.6)
   enzyme: β-ketoadipate:succinyl CoA transferase [Pseudomonas putida], encoded by pcaI (Q01103) + pcaJ (P0A102)
9. succinyl-CoA + acetyl-CoA <=> 3-oxoadipyl-CoA + coenzyme A (EC 2.3.1.174)
   enzyme: β-ketoadipyl CoA thiolase, gene not recorded (protein β-ketoadipyl CoA thiolase subunit); inhibited by Cu2+, 5-chloro-4-oxopentanoate (uncompetitive), 2-chloro-3-oxoadipate (uncompetitive), 2-hydroxy-3-oxoadipate (uncompetitive), Zn2+, hydrogen cyanide
   enzyme: 3-oxoadipyl-CoA thiolase [Pseudomonas sp. Y2], encoded by paaJ (Q845J8)
   enzyme: β-ketoadipyl-CoA thiolase [Escherichia coli], encoded by paaJ (b1397); located in cytosol
   enzyme: succinyl-CoA:acetyl-CoA C-succinyltransferase [Pseudomonas putida], encoded by pcaF (Q51956)
   enzyme: beta-ketoadipyl-CoA thiolase [Pseudomonas knackmussii], encoded by pcaF

Genes (17): catA, salD, salC, catB, catC, pcaH, pcaG, pcaG2, pcaH2, pcaB, pcaB2, pcaC, pcaD, pcaI, pcaJ, paaJ, pcaF

Pathway name: aromatic compounds degradation via β-ketoadipate

Identifier: PWY-5431
Synonyms: aromatic compounds degradation via β-ketoadipate; β-ketoadipate pathway
Pathway class: Catechol Degradation
Sub-pathways: protocatechuate degradation II (ortho-cleavage pathway); 3-oxoadipate degradation; catechol degradation to beta-ketoadipate
Expected taxonomic range: Pseudomonadota
Key reactions: catechol 1,2-dioxygenase
